Reaction: GDP-beta-L-fucose:polypeptide O-alpha-L-fucosyltransferase
KEGG reaction R09295

## Equation
GDP-L-fucose + [Protein]-L-serine <=> GDP + G13052

## Compounds
  [Protein]-L-serine (C02189, C4H6N2O3R2)

## Pathways
  Other types of O-glycan biosynthesis (map00514)

## Enzymes
  peptide-O-fucosyltransferase (EC 2.4.1.221)

## Orthologs
  peptide-O-fucosyltransferase (POFUT1_2, K03691): human POFUT2, POFUT1; Arabidopsis AT1G17270, AT1G53770, AT5G50420

## Cross-references
  RHEA: 63647 70494
